Participants:
- eicosanoate [icosanoate]: CHEBI:32360; formula C20H39O2, charge -1; SMILES CCCCCCCCCCCCCCCCCCCC(=O)[O-]
- O2 [dioxygen]: CHEBI:15379; formula O2, charge 0; SMILES O=O
- 2 x Fe(II)-[cytochrome b5]: GENERIC:10438; reactive part Fe(2+) (CHEBI:29033)
- 2 x H(+) [hydron]: CHEBI:15378; formula H, charge 1; SMILES [H+]
- 2-hydroxyeicosanoate [2-hydroxyarachidate]: CHEBI:76732; formula C20H39O3, charge -1; SMILES CCCCCCCCCCCCCCCCCCC(O)C(=O)[O-]
- H2O [water]: CHEBI:15377; formula H2O, charge 0; SMILES O
- 2 x Fe(III)-[cytochrome b5]: GENERIC:10439; reactive part Fe(3+) (CHEBI:29034)
Reaction SMILES (left to right): CCCCCCCCCCCCCCCCCCCC(=O)[O-].[Fe+2].[Fe+2].O=O.[H+].[H+]>>CCCCCCCCCCCCCCCCCCC(O)C(=O)[O-].[Fe+3].[Fe+3].[H]O[H]
Status: approved, chemically balanced.

Literature: PMID:15337768

These participants make up RHEA:39823: eicosanoate + 2 Fe(II)-[cytochrome b5] + O2 + 2 H(+) = 2-hydroxyeicosanoate + 2 Fe(III)-[cytochrome b5] + H2O
Specific form of: a 1,2-saturated fatty acid + 2 Fe(II)-[cytochrome b5] + O2 + 2 H(+) = a 2-hydroxy fatty acid + 2 Fe(III)-[cytochrome b5] + H2O (RHEA:39983)
